# 2-Hydroxyethyl-CoM <=> Acetyl-CoA
KEGG reaction R11898

Equation:
2-Hydroxyethyl-CoM <=> Acetyl-CoA

Compounds:
  Acetyl-CoA (C00024, C23H38N7O17P3S)
  2-Hydroxyethyl-CoM (C21752, C4H10O4S2)

Pathways:
  Chloroalkane and chloroalkene degradation (map00625)
  Microbial metabolism in diverse environments (map01120)

Comment:
  unclear reaction
